MNXR115667: acylaminoacyl-peptidase

Reaction: an N-acylated amino acid + N-terminal L-alpha-amino-acid residue = an N-acylated peptide + H2O
Mass and charge balanced.
EC numbers: 3.4.19.1 (acylaminoacyl-peptidase)

The same reaction in each source database:
- MetaCyc ACYLAMINOACYL-PEPTIDASE-RXN: an N-acylated peptide + H2O => an N-acylated amino acid + a peptide
